MNXR145639: Maltodextrin phosphorylase (maltoheptaose)

Reaction: alpha-maltohexaose (MNXM1093344) + D-glucopyranose 1-phosphate (MNXM1364212) = alpha-maltoheptaose (MNXM1104130) + phosphate (MNXM9)
Mass and charge balanced.
Compounds:
- alpha-maltohexaose (MNXM1093344; chebi:61953), C36H62O31, charge 0, SMILES OC[C@H]1O[C@H](O[C@H]2[C@H](O)[C@@H](O)[C@@H](O[C@H]3[C@H](O)[C@@H](O)[C@@H](O[C@H]4[C@H](O)[C@@H](O)[C@@H](O[C@H]5[C@H](O)[C@@H](O)[C@@H](O[C@H]6[C@H](O)[C@@H](O)[C@@H](O)O[C@@H]6CO)O[C@@H]5CO)O[C@@H]4CO)O[C@@H]3CO)O[C@@H]2CO)[C@H](O)[C@@H](O)[C@@H]1O
- D-glucopyranose 1-phosphate (MNXM1364212; chebi:57629), C6H11O9P, charge -2, SMILES O=P([O-])([O-])OC1O[C@H](CO)[C@@H](O)[C@H](O)[C@H]1O
- alpha-maltoheptaose (MNXM1104130; chebi:61954), C42H72O36, charge 0, SMILES OC[C@H]1O[C@H](O[C@H]2[C@H](O)[C@@H](O)[C@@H](O[C@H]3[C@H](O)[C@@H](O)[C@@H](O[C@H]4[C@H](O)[C@@H](O)[C@@H](O[C@H]5[C@H](O)[C@@H](O)[C@@H](O[C@H]6[C@H](O)[C@@H](O)[C@@H](O[C@H]7[C@H](O)[C@@H](O)[C@@H](O)O[C@@H]7CO)O[C@@H]6CO)O[C@@H]5CO)O[C@@H]4CO)O[C@@H]3CO)O[C@@H]2CO)[C@H](O)[C@@H](O)[C@@H]1O
- phosphate (MNXM9; chebi:43474), HO4P, charge -2, SMILES [H]OP(=O)([O-])[O-]
EC numbers: 2.4.1.1 (glycogen phosphorylase)

The same reaction in each source database:
- BiGG MLTP3 (Maltodextrin phosphorylase (maltoheptaose)): D-Glucose 1-phosphate + Maltohexaose = Maltoheptaose + Phosphate
- VMH MLTP3: hydrogenphosphate + maltoheptaose => D-Glucose 1-phosphate + Maltohexaose
